# References for The Thuricin (Thuricin) Family (TC 1.C.94)

Chehimi, S., A.M. Pons, S. Sablé, M.R. Hajlaoui, and F. Limam. (2010). Mode of action of thuricin S, a new class IId bacteriocin from Bacillus thuringiensis. Can. J. Microbiol. 56: 162-167.
Mathur, H., M.C. Rea, P.D. Cotter, C. Hill, and R.P. Ross. (2015). The sactibiotic subclass of bacteriocins: an update. Curr. Protein. Pept. Sci. 16: 549-558.
Nair, R.R., V. Meikle, S. Dubey, M. Pavlenok, and M. Niederweis. (2025). Master control of protein secretion by. bioRxiv.